MNXR169977: reaction in the MetaNetX namespace

Reaction: UDP + H(+) + 4-hydroxyestrone 3-O-(beta-D-glucuronate) = UDP-alpha-D-glucuronate + 4-hydroxyestrone
Mass and charge balanced.

The same reaction in each source database:
- Rhea 53052: 4-hydroxyestrone + UDP-alpha-D-glucuronate = 4-hydroxyestrone 3-O-(beta-D-glucuronate) + UDP + H(+)
